PTPRS
Organism: Homo sapiens
Protein name: Receptor-type tyrosine-protein phosphatase S

Ligands in cell-cell communication lists:
- HSPG2 (Basement membrane-specific heparan sulfate proteoglycan core protein): listed by Baccin 2019 (via LIANA), CellTalkDB, Cellinker (via LIANA), EMBRACE (via LIANA), HPMR (via LIANA), LIANA consensus, LRdb, NicheNet v1, NicheNet v2, OmniPath ligrecextra, Ramilowski 2015, Raredon 2019, connectomeDB2020, iTALK; secreted ligand; literature supported; stimulation; Matrix glycoproteins; PMID 11865065
- PTN (Pleiotrophin): listed by CellPhoneDB (via LIANA), CellTalkDB, Cellinker (via LIANA), EMBRACE (via LIANA), LIANA consensus, LRdb, NicheNet v1, NicheNet v2, OmniPath ligrecextra, Qiao 2014, Ramilowski 2015, connectomeDB2020, iTALK; secreted ligand; literature supported; predicted; PMID 16169070, 16713569
- SLITRK1 (SLIT and NTRK-like protein 1): listed by CellChatDB v2, CellPhoneDB v5, Cellinker (via LIANA), ConnectomeDB2025, LIANA consensus, NicheNet v2, OmniPath ligrecextra, connectomeDB2020; SLITRK signalling; secreted signaling; Signaling by SLIT and NTRK-like protein; ligand-receptor; plasma membrane ligand; PMID 30648269, 30822649, 29100073, 34966732, 23345436, 29934346, 32589946
- LRRC4B (Leucine-rich repeat-containing protein 4B): listed by CellChatDB v2, CellPhoneDB v5, ConnectomeDB2025, LIANA consensus, NicheNet v2, OmniPath ligrecextra, connectomeDB2020; PTPR signalling; cell-cell contact; Signaling by Leucine Rich Repeat And Fibronectin; ligand-receptor; secreted ligand; inferred from the human pair; PMID 29674953, 23916315, 29100073, 34966732, 23345436, 20139422, 29934346
- SLITRK2 (SLIT and NTRK-like protein 2): listed by CellChatDB v2, CellPhoneDB v5, ConnectomeDB2025, LIANA consensus, NicheNet v2, OmniPath ligrecextra, connectomeDB2020; SLITRK signalling; secreted signaling; Signaling by SLIT and NTRK-like protein; ligand-receptor; plasma membrane ligand; PMID 30648269, 30822649, 29100073, 34966732, 23345436
- SLITRK6 (SLIT and NTRK-like protein 6): listed by CellChatDB v2, CellPhoneDB v5, ConnectomeDB2025, LIANA consensus, NicheNet v2, OmniPath ligrecextra, connectomeDB2020; SLITRK signalling; secreted signaling; Signaling by SLIT and NTRK-like protein; ligand-receptor; plasma membrane ligand; inferred from the human pair; PMID 30648269, 30822649, 29100073, 34966732, 29934346
- LRFN4 (Leucine-rich repeat and fibronectin type-III domain-containing protein 4): listed by CellChatDB v2, CellPhoneDB v5, ConnectomeDB2025, ICELLNET v2, NicheNet v2, OmniPath ligrecextra; PTPR signalling; cell-cell contact; Signaling by Leucine Rich Repeat And Fibronectin; ligand-receptor; Cell adhesion; inferred from the human pair; PMID 29674953, 23916315, 29100073, 34966732, 32822567, 26321637
- LRFN5 (Leucine-rich repeat and fibronectin type-III domain-containing protein 5): listed by CellChatDB v2, CellPhoneDB v5, ConnectomeDB2025, ICELLNET v2, NicheNet v2, OmniPath ligrecextra; PTPR signalling; cell-cell contact; Signaling by Leucine Rich Repeat And Fibronectin; ligand-receptor; Cell adhesion; stimulation; PMID 29674953, 23916315, 29100073, 34966732, 32822567, 27225731
- COL18A1 (Collagen alpha-1(XVIII) chain): listed by Baccin 2019 (via LIANA), ConnectomeDB2025, LIANA consensus, NicheNet v2, connectomeDB2020; secreted ligand; inferred from the human pair; PMID 11865065
- AGRN (Agrin): listed by CellPhoneDB v5, ConnectomeDB2025, NicheNet v1, OmniPath ligrecextra; Signaling by Agrin; ligand-receptor; inferred from the human pair; predicted; PMID 11865065
- SLITRK3 (SLIT and NTRK-like protein 3): listed by ConnectomeDB2025, LIANA consensus, NicheNet v2, connectomeDB2020; plasma membrane ligand; inferred from the human pair; PMID 23345436
- SLITRK4 (SLIT and NTRK-like protein 4): listed by CellChatDB v2, CellPhoneDB v5, NicheNet v2, OmniPath ligrecextra; SLITRK signalling; secreted signaling; Signaling by SLIT and NTRK-like protein; ligand-receptor; PMID 30648269, 30822649, 29100073, 34966732
- TNF (Tumor necrosis factor): listed by CellPhoneDB (via LIANA), CellTalkDB, LIANA consensus, NicheNet v1; predicted; PMID 32103204
- IL1RAPL1 (Interleukin-1 receptor accessory protein-like 1): listed by ICELLNET v2, LIANA consensus, connectomeDB2020; Cell adhesion; plasma membrane ligand; PMID 32822567, 23345436
- LRRTM4 (Leucine-rich repeat transmembrane neuronal protein 4): listed by CellPhoneDB v5, ConnectomeDB2025, OmniPath ligrecextra; Signaling by Leucine-Rich Repeat Transmembrane Neuronal Protein; ligand-receptor; inferred from the human pair; PMID 29100073, 34966732, 25624497
- NTRK3 (NT-3 growth factor receptor): listed by ConnectomeDB2025, LIANA consensus, connectomeDB2020; plasma membrane ligand; inferred from the human pair; PMID 23345436, 21262467
- SLITRK5 (SLIT and NTRK-like protein 5): listed by CellChatDB v2, CellPhoneDB v5, OmniPath ligrecextra; SLITRK signalling; secreted signaling; Signaling by SLIT and NTRK-like protein; ligand-receptor; PMID 30648269, 30822649, 29100073, 34966732
- LRFN1 (Leucine-rich repeat and fibronectin type III domain-containing protein 1): listed by ICELLNET v2, NicheNet v2; Cell adhesion; PMID 32822567
- NCAM1 (Neural cell adhesion molecule 1): listed by Cellinker (via LIANA), NicheNet v2
- OMG (Oligodendrocyte-myelin glycoprotein): listed by ConnectomeDB2025, ICELLNET v2; Cell adhesion; PMID 36178190
- FGFR4 (Fibroblast growth factor receptor 4): listed by Cellinker (via LIANA)
- GPC4 (Glypican-4): listed by ConnectomeDB2025; inferred from the human pair; PMID 29934346
- IL1RAP (Interleukin-1 receptor accessory protein): listed by ICELLNET v2; Cell adhesion; PMID 32822567
- IL1RAPL2 (X-linked interleukin-1 receptor accessory protein-like 2): listed by ICELLNET v2; Cell adhesion; PMID 32822567
- LRFN2 (Leucine-rich repeat and fibronectin type-III domain-containing protein 2): listed by ICELLNET v2; Cell adhesion; PMID 32822567
- LRFN3 (Leucine-rich repeat and fibronectin type-III domain-containing protein 3): listed by ICELLNET v2; Cell adhesion; PMID 32822567
- PTPRM (Receptor-type tyrosine-protein phosphatase mu): listed by NicheNet v1; predicted